Pathway figure: Metabolic scheme of the proposed pathway for Gln biosynthesis from Arg during pine germination
Paper: Molecular and Functional Analyses Support a Role of Ornithine-δ-Aminotransferase in the Provision of Glutamate for Glutamine Biosynthesis during Pine Germination. Rafael A. Cañas, et al. Plant Physiol. 2008 Sep;148(1):77-88. PMC2528089, F6

Caption: Metabolic scheme of the proposed pathway for Gln biosynthesis from Arg during pine germination. 1, Arginase; 2, δ-OAT; 3, P5CDH; 4, urease; 5, GS; 6, isocitrate dehydrogenase.
